Protein: Cebpb (CCAAT/enhancer binding protein beta)
Species: Mus musculus
Database: PhosphoSitePlus regulatory sites
Protein type: DNA-binding; Motility/polarity/chemotaxis; Transcription factor
UniProt: P28033

Modified sites with a known effect (14):
- K39 acetylation: DCLAYGAkAARAAPR | process: cell differentiation, induced; transcription, induced | PMID 17110376; 18486321
- S64 phosphorylation: HERAIDFsPYLEPLA | function: protein conformation | process: cell growth, inhibited; transcription, altered; transcription, inhibited | note: the 3'UTRC/EBP-beta alters target gene speci?city | PMID 15878863; 21804532
- K102 acetylation: YGAKPSKkPADYGYV | function: protein degradation | note: SIRT2 decreases acetylation and ubiquitylation (not at K102 site)  ; under ethanol stress | PMID 34642310
- K117 acetylation: SLGRAGAkAAPPACF | process: transcription, induced | note: increased activation of C/EBP-beta promoter | PMID 17110376
- T179 phosphorylation: GSSGSLStSSSSSPP | function: activity, induced; molecular association, regulation; protein conformation | process: cell cycle regulation; cell differentiation, altered; cell differentiation, induced; transcription, induced; transcription, inhibited; signaling pathway regulation; transcription, altered | protein binding: C/EBP-beta (induced) | other binding: DNA (induced) | PMID 15985551; 17264204; 17601773; 19244213; 19478079
- S180 O-GlcNAc: SSGSLSTsSSSSPPG | function: molecular association, regulation; phosphorylation | process: cell differentiation, inhibited; transcription, inhibited | other binding: DNA (disrupted) | note: prevents phosphorylation of T179, S184, T188 | PMID 19478079
- S181 O-GlcNAc: SGSLSTSsSSSPPGT | function: molecular association, regulation; phosphorylation | process: cell differentiation, inhibited; transcription, inhibited | other binding: DNA (disrupted) | note: prevents phosphorylation of T179, S184, T188 | PMID 19478079
- S184 phosphorylation: LSTSSSSsPPGTPSP | function: activity, induced; molecular association, regulation; protein conformation | process: cell cycle regulation; cell differentiation, altered; cell differentiation, induced; transcription, induced; transcription, altered | protein binding: C/EBP-beta (induced) | other binding: DNA (induced) | PMID 15985551; 17264204; 17601773; 19478079
- T188 phosphorylation: SSSSPPGtPSPADAK | function: activity, induced; molecular association, regulation; protein conformation; phosphorylation | process: cell growth, inhibited; cell differentiation, induced; transcription, induced; transcription, inhibited; signaling pathway regulation; transcription, altered; cell growth, altered | protein binding: ERK2 (induced); MED1 (induced); C/EBP-beta (induced) | other binding: DNA (induced) | note: activates G-CSF promoter; induces muscle mass loss; the 3'UTRC/EBP-beta alters target gene speci?city | PMID 11756662; 15367685; 15985551; 17264204; 17601773; 18339625; 19244213; 19478079; 21804532; 21847090; 26114754
- K211 acetylation: GPPAAPAkAKAKKTV | function: protein degradation | note: SIRT2 decreases acetylation and ubiquitylation (not at K102 site)  ; under ethanol stress | PMID 34642310
- K215 acetylation: APAKAKAkKTVDKLS | function: molecular association, regulation | process: transcription, inhibited | other binding: DNA (disrupted) | PMID 22865229
- K216 acetylation: PAKAKAKkTVDKLSD | function: molecular association, regulation | process: transcription, inhibited | other binding: DNA (disrupted) | PMID 22865229
- T217 phosphorylation: AKAKAKKtVDKLSDE | function: molecular association, regulation | process: cell cycle regulation; apoptosis, inhibited; cell growth, altered | protein binding: CASP8 (induced); CASP1 (induced) | PMID 10635333; 11684016
- S222 phosphorylation: KKTVDKLsDEYKMRR | domain bZIP_2 | process: transcription, induced | other binding: DNA (induced) | note: L-6, IL-1a, Cxcl1, Cxcl2, and Ccr1 | PMID 29259016
